Nxt2 (MGI:MGI:2147914)
GO-CAM causal activity model. Organism: Mus musculus.

Annotated activities:
- Nxt2 has protein binding; input Nxf2 [physical interaction: PMID 15820316]
- Nxt2 has protein binding; input Nxf1 [physical interaction: PMID 15820316]
- Nxt2 has protein binding; input Nxf3 [physical interaction: PMID 15820316]